2,4,2'-trihydroxychalcone
Mus musculus, Comparative Toxicogenomics Database, MeSH C110093

2,4,2'-trihydroxychalcone results in increased expression of protein:
- Hmox1 (PMID 23942037)

Effects on cell and tissue processes:
- 2,4,2'-trihydroxychalcone results in increased positive regulation of cell death, in Microglia, Cell Line (PMID 23942037)
